TGIF2: pathway-derived functional interactions
Reactome functional interaction network. Organism: Homo sapiens.

TGIF2 inhibits (-) and is acted on by [activation, inhibition] WWTR1.
TGIF2 is acted on by [activation, same complex, shared input] SMAD2, SMAD3, SMAD4.
TGIF2 is acted on by [expression control] MYC.
TGIF2 is functionally linked, without direction, to [same complex, shared input] HDAC1.